Esmolol Drug Metabolism Action Pathway (SMP0142650)

Organism: Homo sapiens
Category: Metabolite Pathway / Drug Action

Compounds and other labels in the diagram:
Esmolol